MNXR157797: Glutaminyl tRNA synthetase

Reaction: Glutamine tRNA charged with glutamate + ATP + NH4(+) = diphosphate + AMP + L-Glutaminyl-tRNA(Gln)
Not balanced or not checked.

The same reaction in each source database:
- BiGG GLNTRS2 (Glutaminyl tRNA synthetase): AMP C10H12N5O7P + L-Glutaminyl-tRNA(Gln) + H+ + Diphosphate = ATP C10H12N5O13P3 + Ammonium + Glutamine tRNA charged with glutamate
